trilinolein
Mus musculus, Comparative Toxicogenomics Database, MeSH C009564

Trilinolein results in decreased expression of mRNA:
- Abca1, Abcg5, Abcg8, Cyp27a1, Npc1l1 (PMID 18356535)
- Scd1 (PMID 8790349)

Trilinolein results in increased expression of mRNA:
- Hmgcr, Mttp (PMID 18356535)

Interactions in context:
- Clofibrate inhibits the reaction [trilinolein results in decreased expression of SCD1 mRNA] (PMID 8790349)
